Curated chemical-gene interactions, Comparative Toxicogenomics Database
Organism: Rattus norvegicus

The compound affects the expression of mRNA:
- Abcb11, Abcb1b, Abcb4, Abcc1, Abcc2, Abcc5, Abcc6, Slc22a1, Slc22a7 (PMID 15770074)
- Cyp4a1 (PMID 16079505)

The compound results in increased activity of protein:
- Cyp7a1, Hmgcr (PMID 12559476)
- Cat (PMID 12781854)

The compound results in decreased activity of protein:
- Acat1 (PMID 12559476)

The compound results in increased expression of protein:
- Bcl2 (PMID 15309441)

The compound results in increased expression of mRNA:
- Ccnd1 (PMID 21088903)

Interactions in context:
- the compound promotes the reaction [15-deoxy-delta(12,14)-prostaglandin J2 results in increased expression of GSTP1 mRNA] (PMID 11600134)
- the compound promotes the reaction [15-deoxy-delta(12,14)-prostaglandin J2 results in increased expression of GSTP1 protein] (PMID 11600134)

Compound: Soybean Oil (MeSH D013024)
